Reaction: 1,2-Dihydroxynaphthalene-4-sulfonic acid (MNXM1100228) + CO2 (MNXM13) = CO (MNXM726637) + 1,2-naphthoquinone-4-sulfonic acid (MNXM745234) + H2O (WATER)
Not balanced or not checked.
Compounds:
- 1,2-Dihydroxynaphthalene-4-sulfonic acid (MNXM1100228; sabiorkM:31183)
- CO2 (MNXM13; chebi:16526), CO2, charge 0, SMILES O=C=O
- CO (MNXM726637; chebi:17245), CO, charge 0, SMILES [C-]#[O+]
- 1,2-naphthoquinone-4-sulfonic acid (MNXM745234; chebi:137378), C10H6O5S, charge 0, SMILES O=C1C=C(S(=O)(=O)O)C2=CC=CC=C2C1=O
- H2O (WATER; mnx:WATER), H2O, charge 0, SMILES [H]O[H]

The same reaction in each source database:
- SABIO-RK: H2O + Carbon monoxide + 1,2-Naphthoquinone-4-sulfonic acid = CO2 + 1,2-Dihydroxynaphthalene-4-sulfonic acid

Names: aerobic carbon monoxide dehydrogenase
EC numbers: 1.2.5.3 (aerobic carbon monoxide dehydrogenase)
Source identifiers: SABIO-RK 15148
MetaNetX MNXR172921
